Caption: Illustration of the mechanism linking activation of the nicotinic acetylcholine receptor (nAChR) to altered Ca2+-calmodulin activated signal transduction (MIE, KE1, KE2, and KE3 from ). Steps 1–12 describe the various components of the signaling pathway in each figure. (Left figure) Depiction of the ‘normal’ biology for neuronal signaling at the synapse via the nAChR leading to the production of new proteins involved in long term memory and (Right figure) an illustration of the same pathway perturbed by a chemical stressor via prolonged exposure to a nAChR agonist. Red x represents parts of the pathway where perturbation can lead to impacts on memory. Further, if phosphorylation of nAChR subunits is impaired, recovery from desensitization is also impeded. Abbreviations: nAChR, nicotinic acetylcholine receptor; Ca2+, calcium; ATP, adenosine triphosphate; CaMKII, Ca2+-calmodulin kinase II; cAMP, 3’5’-adenosine monophosphate; PKA, protein kinase A; PKC, protein kinase C; CaMK, Ca2+-calmodulin kinase; ERK, extracellular signal-regulated protein kinase; MAPK, mitogen-activated protein kinase; CREB, cAMP response element binding protein; and CRE, cAMP response element.
Paper: Weight of evidence evaluation of a network of adverse outcome pathways linking activation of the nicotinic acetylcholine receptor in honey bees to colony death. Carlie A. LaLone, et al. Sci Total Environ. 2017 Apr 15;584-585:751-775. PMC6156782, Figure 2
Pathway figure: Illustration of the mechanism linking activation of the nicotinic acetylcholine receptor (nAChR) to altered Ca2+-calmodulin activated signal transduction (MIE, KE1, KE2, and KE3 from )
